# Creb1 (cAMP responsive element binding protein 1)

Organism: Rattus norvegicus
Source: PhosphoSitePlus regulatory sites

Modified sites with a known effect (10):
- K91 acetylation: QTVQSSCkDLKRLFS | process: transcription, inhibited | note: modulating CREB-mediated gene expression | PMID 12595525
- K94 acetylation: QSSCKDLkRLFSGTQ | process: transcription, inhibited | note: modulating CREB-mediated gene expression | PMID 12595525
- S111 phosphorylation: TIAESEDsQESVDSV | process: transcription, altered | PMID 9931297
- S114 phosphorylation: ESEDSQEsVDSVTDS | domain pKID | process: transcription, altered | PMID 9931297
- S117 phosphorylation: DSQESVDsVTDSQKR | domain pKID | function: protein degradation | note: required for PDGF-induced protein ubiquitination | PMID 16782881
- S121 phosphorylation: SVDSVTDsQKRREIL | domain pKID | function: protein degradation | note: required for PDGF-induced protein ubiquitination | PMID 16782881
- S129 phosphorylation: QKRREILsRRPSYRK | domain pKID | process: transcription, induced | note: Ser to Ala substitution of residue 129 impairs cAMP-induced transcriptional response | PMID 11796524; 12162494; 7798217
- S133 phosphorylation: EILSRRPsYRKILND | domain pKID | function: activity, induced; molecular association, regulation; intracellular localization; protein conformation | process: neural plasticity; cell growth, induced; transcription, induced; signaling pathway regulation; transcription, altered; cell growth, altered | protein binding: CREM iso2 (induced); CBP (induced) | other binding: DNA (induced) | PMID 10722651; 10804193; 11013247; 11094091; 11123304; 11278709; 11701463; 11731096; 11796524; 11970864; 12114502; 12162494; 12163549; 14597636; 15522277; 17337597; 18378685; 19943942; 21949366; 24481440; 28716938; 32111982; 34635097; 35053838; 35260079; 7958915; 8688081; 8887554; 9413984; 9687510; 9829964
- K136 acetylation: SRRPSYRkILNDLSS | domain pKID | process: transcription, inhibited | note: modulating CREB-mediated gene expression | PMID 12595525
- S142 phosphorylation: RKILNDLsSDAPGVP | domain pKID | function: molecular association, regulation; activity, inhibited | process: transcription, inhibited | protein binding: CBP (disrupted); CREB iso1 (disrupted) | PMID 11013247; 11970864; 9668047

Protein type: DNA-binding; Transcription factor
UniProt: P15337-1
